Molecular Biology of Barrett’s Adenocarcinoma
Molecular Biology of Barrett’s Adenocarcinoma. Bas P.L. Wijnhoven, et al. Ann Surg. 2001 Mar;233(3):322-337. PMC1421247, F3

Figure 3. Signal transduction from the cell membrane to the nucleus and the proteins (only protooncogene products) involved. Activation (e.g., mutations) of the genes encoding growth factors, their receptors, or the signal transduction pathway genes (ras, src, myc, bcl-2) can lead to constitutive activation of the cell cycle. EGF, epidermal growth factor; TGF, transforming growth factor.
